Text mining of the figure suggests these Homo sapiens genes: DROSHA, AGO3, AGO1, AGO2

Caption: Overview of RNAi pathways in aedine mosquitoes. (Left) miRNA pathway. Primary miRNA transcripts are processed by Drosha in the nucleus to pre-miRNAs. After their transport to the cytoplasm, pre-miRNAs undergo further cleavage by Dicer-1 to mature miRNAs. miRISC complexes containing Ago-1 regulate cellular gene expression by translation inhibition after hybridization to mRNA targets. (Middle) siRNA pathway. Long dsRNA precursors that have endogenous (transposable elements, viral DNA forms) or exogenous (viral replication intermediates) origin are cleaved by Dicer-2 and its co-factor R2D2 to siRNAs and vsiRNAs. siRISC complexes containing Ago-2 subsequently scan parasitic RNA populations (transposon transcripts, viral transcripts and genomic RNAs, RNAs derived from viral integrations in genome) to trigger their destruction. (Right) piRNA pathway. In aedine mosquitoes, an expansion of PIWI-class Argonaute genes is observed which are expressed in somatic tissues and are involved in transposon control but possibly also in antiviral defense and cellular gene regulation. ssRNA precursors from various origins (transposable elements, viral mRNAs and genomic RNAs, transcripts from viral DNA forms, cellular gene transcripts) are processed to primary piRNAs by a Dicer-independent mechanism. While Piwi-4 does not directly interact with piRNAs, it was proposed that it acts as an important factor to activate the production of secondary piRNAs by the ping-pong mechanism. In the ping-pong cycle, piRNAs of antisense orientation (U1 bias) are mostly associated with Piwi-5 and possibly also with Piwi-6. On the other hand, piRNAs of sense orientation (A10 logo) are loaded by Ago-3. The piRNA ping-pong cycle is considered an important amplification mechanism to regulate the abundance of transcripts of transposon, viral or cellular origin. pri-miRNA, primary miRNA; pre-miRNA, precursor miRNA; vDNA, viral DNA form; TE, transposable element.
Paper: Arboviruses and the Challenge to Establish Systemic and Persistent Infections in Competent Mosquito Vectors: The Interaction With the RNAi Mechanism. Jisheng Liu, et al. Front Physiol. 2019;10:890. PMC6638189, F1
Pathway figure: Overview of RNAi pathways in aedine mosquitoes
